MNXR149305: phosphite dehydrogenase

Reaction: NADH (MNXM10) + 3 H(+) (MNXM1) + phosphate (MNXM9) = phosphite (MNXM731419) + NAD(+) (MNXM8) + H2O (WATER)
Mass and charge balanced.
Compounds:
- NADH (MNXM10; chebi:57945), C21H27N7O14P2, charge -2, SMILES NC(=O)C1=CN([C@@H]2O[C@H](COP(=O)([O-])OP(=O)([O-])OC[C@H]3O[C@@H](N4C=NC5=C4N=CN=C5N)[C@H](O)[C@@H]3O)[C@@H](O)[C@H]2O)C=CC1
- H(+) (MNXM1; mnx:PROTON), H, charge 1, SMILES [H+]
- phosphate (MNXM9; chebi:43474), HO4P, charge -2, SMILES [H]OP(=O)([O-])[O-]
- phosphite (MNXM731419; chebi:36361), H3O3P, charge 0, SMILES [H]OP(O[H])O[H]
- NAD(+) (MNXM8; chebi:57540), C21H26N7O14P2, charge -1, SMILES NC(=O)C1=CC=C[N+]([C@@H]2O[C@H](COP(=O)([O-])OP(=O)([O-])OC[C@H]3O[C@@H](N4C=NC5=C4N=CN=C5N)[C@H](O)[C@@H]3O)[C@@H](O)[C@H]2O)=C1
- H2O (WATER; mnx:WATER), H2O, charge 0, SMILES [H]O[H]
EC numbers: 1.20.1.1 (phosphite dehydrogenase)

The same reaction in each source database:
- SABIO-RK 5339: NAD+ + H2O + Phosphonate = Phosphate + NADH + H+
